Pathway figure: Model of copper-mediated regulation of the influenza virus life cycle
Paper: Host Cell Copper Transporters CTR1 and ATP7A are important for Influenza A virus replication. Jonathan C. Rupp, et al. Virol J. 2017;14:11. PMC5259989, Fig. 6
Possible Homo sapiens genes, matched automatically to the figure's text: GOLGA4, ATP7A, SLC31A1

Caption: Model of copper-mediated regulation of the influenza virus life cycle. Extracellular copper [Cu2+] shares topological space with virion binding to host cell, and viral entry steps within the endosome. CTR1 imports extracellular copper to the cytoplasm. Intracellular copper [Cu1+] is associated with the ATOX1 chaperone and other metalloproteins. From there, copper is actively transported into the secretory pathway by ATP7A. ATP7A plays a role determining copper concentration in the cytosol and in ER, Golgi, and other membrane bound compartments, where the viral glycoproteins HA and NA (o) are synthesized and mature. New viral RNA are synthesized in the nucleus, where ATOX1 may transport intracellular [Cu1+]. In complex with matrix proteins (M1 and M2, ☐), genomic viral RNA progeny are exported from the nucleus to associate with M1, M2, HA, NA and other proteins to assemble budding virions at the plasma membrane, a site that is topologically in the cytosol
